# 4-Hydroxyaniline + H2O <=> p-Benzoquinone + Ammonia
KEGG reaction R06852

[Equation]
4-Hydroxyaniline + H2O <=> p-Benzoquinone + Ammonia

[Compounds]
  H2O (C00001, H2O)
  Ammonia (C00014, NH3)
  p-Benzoquinone (C00472, C6H4O2)
  4-Hydroxyaniline (C02372, C6H7NO)

[Substrate-product pairs]
  p-Benzoquinone / 4-Hydroxyaniline (RC02679)

[Pathways]
  Aminobenzoate degradation (map00627)
  Microbial metabolism in diverse environments (map01120)

[Enzymes]
  (EC 1.4.-.-)

[Comment]
  4-aminophenol dehydrogenase
  two-step reaction
